Identification of molecular mechanisms underlying the therapeutic effects of Xintong granule in coronary artery disease by a network pharmacology and molecular docking approach
Identification of molecular mechanisms underlying the therapeutic effects of Xintong granule in coronary artery disease by a network pharmacology and molecular docking approach. Zhihong Huang, et al. Medicine (Baltimore). 2022 Jul 8;101(27):e29829. PMC9259182, F6

Hub molecular mechanisms of XTG in the treatment of CAD. (A) AGE-RAGE signaling pathway in diabetic complications. (B) Fluid shear stress and atherosclerosis. (C) Relaxin signaling pathway. The targets of red font are the core targets.

Automatic matches of the figure's words to Homo sapiens gene names (unchecked): CASP3, SELE, VCAM1, EDN1, ICAM1, TF
Automatic matches of the figure's words to Mus musculus gene names (unchecked): Casp3, Sele, Edn1, Od
